Cyclophosphamide
Oryctolagus cuniculus, Comparative Toxicogenomics Database, MeSH D003520

Cyclophosphamide results in increased expression of protein:
- NPPA (PMID 2950859)
